iAB_RBC_283: Heme Degradation
Organism: Homo sapiens
3 reactions and 5 genes.

1. Heme oxygenase 1, EC 1.14.99.3
   5 H+ + 3 NADPH + 3 O2 + Protoheme => Biliverdin cytosol + Carbon monoxide + Fe2+ + 3 H2O + 3 NADP+  (cytosol)
   Genes: HMOX2 or HMOX1

2. Nad(p)h biliverdin reductase, EC 1.3.1.24
   Biliverdin cytosol + H+ + NADPH => Bilirubin cytosol + NADP+  (cytosol)
   Genes: BLVRA

3. Bilirubin UDP-glucuronosyltransferase, EC 2.4.1.17
   Bilirubin cytosol + 2 H+ + UDP-D-glucuronate => Bilirubin monoglucuronide + UDP  (cytosol)
   Genes: UGT1A1 or UGT1A4

Genes: UGT1A1, UGT1A4, BLVRA, HMOX2, HMOX1